OXNAD1 (Homo sapiens): relations recorded in Comparative Toxicogenomics Database
Gene-to-gene relations here were derived automatically, often by joining two papers through a shared chemical. They need not mean that one gene acts on the other.

OXNAD1 has its state changed by AQP7 [PMID 11972053, 32406909]; AQP9 [PMID 11972053, 19341753, 32406909]; AS3MT [PMID 28537708, 32406909]; CTSL [PMID 23968587, 32406909]; GSTO1 [PMID 16930657, 32406909]; PNP [PMID 12928150, 19248796, 32406909]; SLCO1B1 [PMID 16479312, 32406909].
OXNAD1 is affected by CGP 52608 [PMID 28238834]; CH-223191 [PMID 29704546]; aflatoxin B1 [PMID 27153756]; all-trans-retinoic acid [PMID 23724009, 33167477]; aristolochic acid A [PMID 33212167]; arsenite(3-) [PMID 32406909]; benzo[a]pyrene [PMID 27901495]; bisphenol A [PMID 31601247]; cadmium atom [PMID 35301059]; copper(II) sulfate [PMID 19549813]; dicrotophos [PMID 28302478]; doxorubicin [PMID 29803840]; fulvestrant [PMID 31601247]; paracetamol [PMID 29067470]; perfluorooctanoic acid [PMID 26879310]; quercetin [PMID 21632981]; valproic acid [PMID 29154799].
OXNAD1 is in a complex with G3BP1; RORA.